(5R,6S)-5,6-epoxi-capsanthin = all-trans-capsorubin
Rhea reaction RHEA:49324

Left side:
- (5R,6S)-5,6-epoxi-capsanthin [capsanthin 5,6-epoxide]: CHEBI:91165; formula C40H56O4, charge 0; SMILES CC(/C=C/C=C(C)/C=C/C(=O)[C@]1(C)C[C@@H](O)CC1(C)C)=C\C=C\C=C(C)\C=C\C=C(C)\C=C\[C@@]12O[C@]1(C)C[C@@H](O)CC2(C)C
Right side:
- all-trans-capsorubin [capsorubin]: CHEBI:3378; formula C40H56O4, charge 0; SMILES CC(/C=C/C=C(C)/C=C/C(=O)[C@]1(C)C[C@@H](O)CC1(C)C)=C\C=C\C=C(C)\C=C\C=C(C)\C=C\C(=O)[C@]1(C)C[C@@H](O)CC1(C)C
Reaction SMILES (left to right): CC(/C=C/C=C(C)/C=C/C(=O)[C@]1(C)C[C@@H](O)CC1(C)C)=C\C=C\C=C(C)\C=C\C=C(C)\C=C\[C@@]12O[C@]1(C)C[C@@H](O)CC2(C)C>>CC(/C=C/C=C(C)/C=C/C(=O)[C@]1(C)C[C@@H](O)CC1(C)C)=C\C=C\C=C(C)\C=C\C=C(C)\C=C\C(=O)[C@]1(C)C[C@@H](O)CC1(C)C
Status: approved, chemically balanced.

Enzymes curated in Swiss-Prot (1 proteins, 1 organisms):
- Capsicum annuum (Capsicum pepper): CCS, Capsanthin/capsorubin synthase, chromoplastic (Q42435; physiological direction left-to-right; experimental; PMID:20460582)

Literature: PMID:20460582
